MNXR111963: R08418

Reaction: lupinine = cadaverine
Not balanced or not checked.
Compounds:
- lupinine (MNXM12142; chebi:28012), C10H19NO, charge 0, SMILES OC[C@@H]1CCCN2CCCC[C@H]12
- cadaverine (MNXM943; chebi:58384), C5H16N2, charge 2, SMILES [NH3+]CCCCC[NH3+]

The same reaction in each source database:
- KEGG R08418: Cadaverine <=> Lupinine
- ModelSEED rxn12068 (R08418): Cadaverine = Lupinine
